Pathway: pyridoxal 5'-phosphate salvage
Organism: Salmonella agona (strain SL483)

Class: Cofactor metabolism

Sub-pathway: pyridoxal 5'-phosphate from pyridoxamine 5'-phosphate
Step 1 of 1: Pyridoxine/pyridoxamine 5'-phosphate oxidase, gene pdxH (SeAg_B1726), UniProt B5F6J9, EC 1.4.3.5
  pyridoxamine 5'-phosphate + O2 + H2O = pyridoxal 5'-phosphate + H2O2 + NH4(+) [RHEA:15817]
  pyridoxine 5'-phosphate + O2 = pyridoxal 5'-phosphate + H2O2 [RHEA:15149]
  Cofactors: FMN
  Evidence for the pathway: by sequence model

Sub-pathway: pyridoxal 5'-phosphate from pyridoxine 5'-phosphate
Step 1 of 1: Pyridoxine/pyridoxamine 5'-phosphate oxidase, gene pdxH (SeAg_B1726), UniProt B5F6J9, EC 1.4.3.5
  pyridoxamine 5'-phosphate + O2 + H2O = pyridoxal 5'-phosphate + H2O2 + NH4(+) [RHEA:15817]
  pyridoxine 5'-phosphate + O2 = pyridoxal 5'-phosphate + H2O2 [RHEA:15149]
  Cofactors: FMN
  Function: Catalyzes the oxidation of either pyridoxine 5'-phosphate (PNP) or pyridoxamine 5'-phosphate (PMP) into pyridoxal 5'-phosphate (PLP).
  Evidence for the pathway: by sequence model
